# Jag1
Organism: Rattus norvegicus
Protein name: Protein jagged-1

Receptors in cell-cell communication lists:
- Cd46 (Membrane cofactor protein): listed by ConnectomeDB2025; inferred from the human pair; PMID 23086448
- Notch1 (Neurogenic locus notch homolog protein 1): listed by ConnectomeDB2025; PMID 11006133, 32820046, 7697721
- Notch2 (Neurogenic locus notch homolog protein 2): listed by ConnectomeDB2025; inferred from the human pair; PMID 10551863, 10958687, 32820046
- Notch3 (Neurogenic locus notch homolog protein 3): listed by ConnectomeDB2025; inferred from the human pair; PMID 11006133, 12482954, 14714274, 18182388, 19147503
- Notch4: listed by ConnectomeDB2025; inferred from the human pair; PMID 36044575